A drug

Properties
- Formula: C18H39NO2. HCl
- Exact mass: 337.2748
- Mol weight: 337.97

Efficacy
- Antineoplastic, Antipsoriatic, Protein kinase C inhibitor

Targets
- PRKCB
- PRKCD
- PRKCE
- PIK3C3

The drug described above: Safingol hydrochloride (USAN)
KEGG drug D05785

Classification
- Target-based classification of drugs > Protein kinases > Serine/threonine kinases > AGC group > PRKCB
- Target-based classification of drugs > Protein kinases > Serine/threonine kinases > AGC group > PRKCD
- Target-based classification of drugs > Protein kinases > Serine/threonine kinases > AGC group > PRKCE
- Target-based classification of drugs > Enzymes > Transferases (EC2) > Phosphotransferase > PIK3C3

Cross-references
- CAS: 139755-79-6
- PubChem: 47207446
- LigandBox: D05785
